NUP35: pathway-derived functional interactions
Reactome functional interaction network. Organism: Homo sapiens.

NUP35 acts on [activation, catalysis, same complex, shared input] KPNB1, RAN.
NUP35 acts on [activation, catalysis] KPNA1.
NUP35 acts on [activation, same complex, shared input] ALYREF, CASC3, EIF4A3, MAGOH, MAGOHB, NCBP1, NCBP2, NXF1, NXF2, NXT1, POLDIP3, RBM8A, RNPS1, SRRM1, UPF3B, XPO1.
NUP35 acts on [activation, shared input] CDC40, CHTOP, DHX38, SARNP, SLU7, SRSF1, SRSF11, SRSF2, SRSF3, SRSF4, SRSF5, SRSF6, SRSF7, SRSF9, THOC1, THOC2, THOC3, THOC5, THOC6, THOC7, U2AF1, U2AF1L4, U2AF2, ZC3H11A.
NUP35 acts on [activation] CPSF1, CPSF2, CPSF3, CPSF4, DDX20, EIF4E, FIP1L1, GEMIN2, GEMIN4, GEMIN5, GEMIN6, GEMIN7, GEMIN8, PHAX, SLBP, SMN1, SNRPB, SNRPD1, SNRPD2, SNRPD3, SNRPE, SNRPF, SNRPG, SNUPN, SYMPK, WDR33.
NUP35 acts on [catalysis, same complex, shared input] RANBP2.
NUP35 acts on [catalysis, same complex] UBE2I.
NUP35 acts on [catalysis, same reaction] KPNA2.
NUP35 acts on [catalysis] AGO2, AURKB, BIRC5, CDCA8, GCK, GCKR, HDAC4, HIKESHI, HNRNPC, HSPA1B, INCENP, IPO8, KPNA3, KPNA4, KPNA5, KPNA7, MDM2, PML, SP100, SUMO1, SUMO2, SUMO3, TOP2A, XPOT.
NUP35 inhibits (-) [inhibition] IRF3, IRF7.
NUP35 is acted on by [catalysis] CCNB1, CCNB2, CDK1, NEK6, NEK9.
NUP35 is functionally linked, without direction, to [same complex, shared input] AAAS, AHCTF1, BANF1, HMGA1, NDC1, NPM1, NUP107, NUP133, NUP153, NUP155, NUP160, NUP188, NUP205, NUP210, NUP214, NUP37, NUP42, NUP43, NUP50, NUP54, NUP58, NUP62, NUP85, NUP88, NUP93, NUP98, POM121, POM121C, PSIP1, RAE1, SEC13, SEH1L, TPR.
NUP35 is functionally linked, without direction, to [same complex] RANGAP1.
NUP35 is functionally linked, without direction, to [same reaction] GLE1, PIAS3.
NUP35 is functionally linked, without direction, to [shared input] DYNC1H1, DYNC1I1, DYNC1I2, DYNC1LI1, DYNC1LI2, DYNLL1, DYNLL2.
NUP35 is inhibited by (-) [inhibition] ISG15.